NODAL signalling
Organism: Mus musculus
Source: CellChatDB v2

Ligand -> receptor pairs (+ joins subunits):
1. Nodal -> Acvr1b+Acvr2a+Cfc1 (secreted signaling; KEGG: mmu04350; PMID 17287255)
2. Nodal -> Acvr1c+Acvr2a+Cfc1 (secreted signaling; KEGG: mmu04350; PMID 17287255)
3. Nodal -> Acvr1b+Acvr2b+Cfc1 (secreted signaling; KEGG: mmu04350; PMID 17287255)
4. Nodal -> Acvr1c+Acvr2b+Cfc1 (secreted signaling; KEGG: mmu04350; PMID 17287255)
5. Gdf1 -> Acvr1b+Acvr2a+Cfc1 (secreted signaling; KEGG: mmu04350; PMID 17287255)
6. Gdf1 -> Acvr1b+Acvr2b+Cfc1 (secreted signaling; KEGG: mmu04350; PMID 17287255)
7. Gdf1 -> Acvr1c+Acvr2a+Cfc1 (secreted signaling; KEGG: mmu04350; PMID 17287255)
8. Gdf1 -> Acvr1c+Acvr2b+Cfc1 (secreted signaling; KEGG: mmu04350; PMID 17287255)
9. Gdf3 -> Acvr1b+Acvr2a+Cfc1 (secreted signaling; KEGG: mmu04350; PMID 17287255)
10. Gdf3 -> Acvr1b+Acvr2b+Cfc1 (secreted signaling; KEGG: mmu04350; PMID 17287255)
11. Gdf3 -> Acvr1c+Acvr2a+Cfc1 (secreted signaling; KEGG: mmu04350; PMID 17287255)
12. Gdf3 -> Acvr1c+Acvr2b+Cfc1 (secreted signaling; KEGG: mmu04350; PMID 17287255)

Soluble agonists: Fst
Soluble antagonists: Inhba, Inhbb, Inhbc, Inhbe, Lefty1, Lefty2
Ligand-side genes: Gdf1 (Embryonic growth/differentiation factor 1); Gdf3 (Growth/differentiation factor 3); Nodal (Nodal)
Receptor genes: Acvr1b (Activin receptor type-1B); Acvr1c (Activin receptor type-1C); Acvr2a (Activin receptor type-2A); Acvr2b (Activin receptor type-2B); Cfc1 (Cryptic protein)